rbp3 (ZFIN:ZDB-GENE-990415-132)
Organism: Danio rerio
Type: Gene Ontology causal activity model

Annotated activities:
- rbp3 has all-trans-retinol binding [PMID 26344741]
- rbp3 has oleic acid binding [PMID 26344741]